N(7)-methylguanine-tRNA biosynthesis in Yersinia enterocolitica serotype O:8 / biotype 1B (strain NCTC 13174 / 8081)

Class: tRNA modification

Member: tRNA (guanine-N(7)-)-methyltransferase, gene trmB (YE3442), UniProt A1JPV4, EC 2.1.1.33
  guanosine(46) in tRNA + S-adenosyl-L-methionine = N(7)-methylguanosine(46) in tRNA + S-adenosyl-L-homocysteine [RHEA:42708]
  Evidence for the pathway: by sequence model
